YNCK0017W (SGD:S000006703)
Organism: Saccharomyces cerevisiae S288C
Type: Gene Ontology causal activity model

Annotated activities:
- YNCK0017W acts in translational elongation [PMID 9023104]
- YNCK0017W has triplet codon-amino acid adaptor activity [PMID 9023104]
Other statements:
- YNCK0017W (located in cytosol) [PMID 9023104]